DSCC1: pathway-derived functional interactions
Reactome functional interaction network. Organism: Homo sapiens.

DSCC1 is functionally linked, without direction, to [same complex, shared input] CHTF18, CHTF8, RFC2, RFC3, RFC4, RFC5.